Curated chemical-gene interactions, Comparative Toxicogenomics Database
Organism: Rattus norvegicus

Interactions in context:
- the compound binds to and results in decreased activity of POLB protein (PMID 15656580)

Compound: epolactaene (MeSH C095351)
